Lrrc10 (MGI:MGI:2448063)
GO-CAM causal activity model. Organism: Mus musculus.

Annotated activities:
- Lrrc10 has actin binding [direct assay: PMID 23236519]
- Lrrc10 has alpha-actinin binding [direct assay: PMID 23236519]
- Lrrc10 acts causally upstream of or within cardiac muscle cell development [mutant phenotype: PMID 23236519]
Other statements:
- Lrrc10 (located in cytoskeleton (part of cardiac muscle cell)) [direct assay: PMID 15830381]
- Lrrc10 (located in mitochondrion) [direct assay: PMID 14751244]
- Lrrc10 (located in myofibril (part of heart)) [direct assay: PMID 18781631]
- Lrrc10 (located in nucleus (part of cardiac muscle cell)) [direct assay: PMID 15830381]
- Lrrc10 (located in nucleus) [direct assay: PMID 14751244]
- Lrrc10 (located in sarcomere (part of cardiac muscle cell)) [direct assay: PMID 23236519]